Protein Kinase A and Wnt-dependent network regulating an intermediate stage in epithelial tubulogenesis during kidney development
A Protein Kinase A and Wnt-dependent network regulating an intermediate stage in epithelial tubulogenesis during kidney development. Thomas F. Gallegos, et al. Dev Biol. ;364(1):11-21. PMC3310225, F10

(A) A diagrammatic description of the developmental defect in nephrogenesis caused by genetic deletions or by treatment of cultured nephrons with signaling pathway modulators. (B–E) A group of core nephrogenesis genes, validated by extensive literature is augmented by molecules found to be differentially expressed in nephron precursors that fail to undergo tubular morphogenesis (Wnt4 null, B; FGF8 null, C; Lim1 (Lhx1) null, D) and in PKA-2 agonist treated spinal cord-induced MM (E). The new nodes link Wnt, PKA and hyaluronic acid, all of which affect nephron formation in vitro/ex vivo, to the existing network. Arrowheads indicate increased expression in vivo, opposite of the direction observed in the expression profile of the mutant, bars indicate reduced expression.

Candidate Homo sapiens genes, from OCR of the figure and alias matching: WNT4, FGF8, CREM
Candidate Mus musculus genes, from OCR of the figure and alias matching: act, Wnt4, Fgf8, Cm, Pt, Crem, cri
